A KEGG ortholog group

Pathways
- Spliceosome (map03040)

Functional classification
- KEGG Orthology (KO) > Brite Hierarchies > Protein families: genetic information processing > Spliceosome
- Spliceosome > Other splicing related proteins > Spliceosome associated proteins (SAPs) > Other SAPs

Name of this ortholog: pre-mRNA-splicing factor CWC25
KEGG ortholog K28450
Symbol: CWC25

Genes in model organisms
- Homo sapiens (human): CWC25
- Mus musculus (house mouse): Cwc25
- Drosophila melanogaster (fruit fly): Cwc25
- Caenorhabditis elegans (nematode): mog-3
- Saccharomyces cerevisiae (budding yeast): CWC25
- Arabidopsis thaliana (thale cress): AT2G44200
- Rattus norvegicus (rat): Cwc25
- Danio rerio (zebrafish): cwc25
- Schizosaccharomyces pombe (fission yeast): cwf25
- Oryza sativa japonica (Japanese rice): 4345946

References
- Zhan X et al. Structure of a human catalytic step I spliceosome. Science 359:537-545 (2018) PMID:29301961
